Source: MetaCyc pathway diagram

Processes:
1. atrazine + H2O => hydroxyatrazine + chloride + H+
   catalysed by: AtzA (needs or is activated by Co2+, Fe2+); TrzN (inhibited by Co2+, Zn2+); TrzN
2. H+ + hydroxyatrazine + H2O => isopropylamine + N-ethylammelide

Pathway name: atrazine degradation III

Identifier: PWY-5731
